Reaction: O2 + Reduced acceptor + 17alpha-Hydroxyprogesterone <-> H2O + Acceptor + 11-Deoxycortisol (SABIO-RK)
Pathways: Metabolic pathways; Steroid hormone biosynthesis
KEGG Reaction: R03326